EC 3.1.8.1: aryldialkylphosphatase (BRENDA) (part 12 of 28)
Reaction: An aryl dialkyl phosphate + H2O = dialkyl phosphate + an aryl alcohol

KM (continued):
- 1.586 mM for diethyl-paraoxon (recombinant enzyme mutant C258L/I261F/W263A, pH 8.5, 65°C); Saccharolobus solfataricus [Del Giudice 2016]
- 1.6 mM for (S)-[2-[di(propan-2-yl)amino]ethyl] O,O-diethyl phosphorothioate (pH 9.0, 30°C, recombinant mutant A80V/I106C/F132V/K185R/H254Q/H257Y/I274N); Brevundimonas diminuta [Bigley 2015]
- 1.6 mM for diethyl 4-chlorophenyl phosphate (recombinant wild-type enzyme bound to Zn2+, pH 9.0, 30°C); Brevundimonas diminuta [Aubert 2004]
- 1.6 mM for diethyl 4-fluorophenyl phosphate (pH and temperature not specified in the publication); Sphingobium sp. TCM1 [Bigley 2019]
- 1.63 mM for paraoxon (pH 8.5, 37°C, enzyme form M2); Rattus norvegicus [Rodrigo 1999]
- 1.69 mM for paraoxon (37°C, pH 8.5); Rattus norvegicus [Rodrigo 1997]
- 1.7 mM for 3-fluoro 4-nitrophenyl diethyl phosphate; Homo sapiens [Khersonsky 2005]
- 1.7 mM for 4-acetylphenyl (R)-2-methylpropyl methylphosphonate (pH 9.0, 30°C, recombinant mutant A80V/F132V/K185R/H254Q/H257Y/I274N); Brevundimonas diminuta [Bigley 2015]
- 1.7 mM for 4-acetylphenyl (R)-2-methylpropyl methylphosphonate (pH 9.0, 30°C, recombinant wild-type enzyme); Brevundimonas diminuta [Bigley 2015]
- 1.7 mM for 4-acetylphenyl (S)-2-methylpropyl methylphosphonate (pH 9.0, 30°C, recombinant mutant A80V/F132V/K185R/H254Q/H257Y/I274N/S308L); Brevundimonas diminuta [Bigley 2015]
- 1.7 mM for parathion (recombinant wild-type enzyme bound to Cd2+, pH 9.0, 30°C); Brevundimonas diminuta [Aubert 2004]
- 1.74 mM for methyl paraoxon (25°C, pH 9, wild-type enzyme); Sulfolobus islandicus [Hiblot 2012a]
- 1.8 mM for 3,5-dinitrophenyl diethyl phosphate (pH 8.0); Homo sapiens [Khersonsky 2005]
- 1.9 mM for 4-chlorophenyl diethyl phosphate (pH 8.0); Homo sapiens [Khersonsky 2005]
- 1.9 mM for 4-cyanophenyl diethyl phosphate (pH 8.0); Homo sapiens [Khersonsky 2005]
- 1.9 mM for 4-diethyl phosphate methyl benzoate (pH 8.0); Homo sapiens [Khersonsky 2005]
- 1.9 mM for demeton-S (mutant enzyme H257L, in tripart buffer (pH 8.0)); Brevundimonas diminuta [Reeves 2008]
- 1.9 mM for diethyl 4-nitrophenyl phosphate (recombinant wild-type enzyme bound to Cd2+, pH 9.0, 30°C); Brevundimonas diminuta [Aubert 2004]
- 1400 mM for O-(isobutyl)methylphosphonate (pH 10.5, 25°C, recombinant His6-tagged enzyme); Homo sapiens [Lyagin 2016]
- 2 mM for 3-fluorophenyl diethyl phosphate (pH 8.0); Homo sapiens [Khersonsky 2005]
- 2 mM for 4-acetylphenyl (R)-2-methylpropyl methylphosphonate (pH 9.0, 30°C, recombinant mutant I106C/F132V/H254Q/H257F); Brevundimonas diminuta [Bigley 2015]
- 2 mM for paraoxon (25°C, 0.1% SDS, pH not specified in the publication); Sulfolobus islandicus [Hiblot 2012a]
- 2.1 mM for 2,4-dinitrophenyl diethyl phosphate (pH 8.0); Homo sapiens [Khersonsky 2005]
- 2.1 mM for 3-cyanophenyl diethyl phosphate (pH 8.0); Homo sapiens [Khersonsky 2005]
- 2.1 mM for 4-acetylphenyl (R)-2-methylpropyl methylphosphonate (pH 9.0, 30°C, recombinant mutant A80V/I106C/F132V/K185R/H254Q/H257Y/I274N); Brevundimonas diminuta [Bigley 2015]
- 2.1 mM for ethyl paraoxon (at 35°C, pH 9.0); Geobacillus stearothermophilus [Hawwa 2009]
- 2.14 mM for methyl paraoxon (25°C, pH 9.0); Saccharolobus solfataricus [Hiblot 2012b]
- 2.3 mM for methyl 4-nitrophenyl propan-2-yl (R)-phosphate (pH 8.5, 30°C); Sphingobium sp. TCM1 [Bigley 2018]
- 2.36 mM for paraoxon (pH 8.0, 70°C); Saccharolobus solfataricus [Ng 2010]
- 2.5 mM for paraoxon (pH 8.0, recombinant genetic variant G1A7); Homo sapiens [Aharoni 2004]
- 2.5 mM for paraoxon (serum enzyme, pH 8.0, 37°C); Homo sapiens [Sinan 2006a]
- 2.69 mM for paraoxon (pH 8.5, 37°C, enzyme form M1); Rattus norvegicus [Rodrigo 1999]
- 2.79 mM for methyl paraoxon (pH 8.0, 70°C); Vulcanisaeta moutnovskia [Kallnik 2014]
- 2.8 mM for (S)-[2-[di(propan-2-yl)amino]ethyl] O,O-diethyl phosphorothioate (pH 9.0, 30°C, recombinant mutant I106G/F132V/H254Q/H257F/S308L); Brevundimonas diminuta [Bigley 2015]
- 23.31 mM for demeton-S methyl (mutant enzyme G60V/A80V/I106V/F132D/K185R/D208G/H257W/I274N/R319S, in 50 mM HEPES buffer, pH 7.5, at pH, 25°C); Flavobacterium sp. [Schofield 2010]
- 24.25 mM for paraoxon (25°C, pH 9.0); Saccharolobus solfataricus [Hiblot 2012b]
- 3.2 mM for (S)-[2-[di(propan-2-yl)amino]ethyl] O,O-diethyl phosphorothioate (pH 9.0, 30°C, recombinant mutant I106C/F132V/H254Q/H257F); Brevundimonas diminuta [Bigley 2015]
- 3.27 mM for paraoxon (70°C, pH 9.0); Saccharolobus solfataricus [Hiblot 2012b]
- 3.3 mM for diethyl 4-chlorophenyl phosphate (recombinant wild-type enzyme bound to Cd2+ and Zn2+, pH 9.0, 30°C); Brevundimonas diminuta [Aubert 2004]
- 3.5 mM for phenyl acetate (pH 8.0, recombinant enzyme); Homo sapiens [Brushia 2001]
- 3.64 mM for demeton-S methyl (mutant enzyme A80V/I106V/F132D/K185R/D208G/H257W/I274N/R319S, in 50 mM HEPES buffer, pH 7.5, at pH, 25°C); Flavobacterium sp. [Schofield 2010]
- 4 mM for 4-acetylphenyl (R)-2-methylpropyl methylphosphonate (pH 9.0, 30°C, recombinant mutant I106G/F132V/H254Q/H257F); Brevundimonas diminuta [Bigley 2015]
- 4 mM for pentafluorophenyl diethyl phosphate (pH 8.0); Homo sapiens [Khersonsky 2005]
- 4.16 mM for paraoxon (liver enzyme, pH 8.0, 37°C); Homo sapiens [Sinan 2006a]
- 4.16 mM for paraoxon (pH 8.0, 37°C); Homo sapiens [Sinan 2006a, Sinan 2006b]
- 4.18 mM for demeton-S methyl (mutant enzyme G60V/A80V/I106V/F132D/K185R/D208G/H257W/I274N/F306V/R319S, in 50 mM HEPES buffer, pH 7.5, at pH, 25°C); Flavobacterium sp. [Schofield 2010]
- 4.2 mM for demeton-S (mutant enzyme H254R, in tripart buffer (pH 8.0)); Brevundimonas diminuta [Reeves 2008]
- 4.2 mM for paraoxon (25°C, 0.01% SDS, pH not specified in the publication); Sulfolobus islandicus [Hiblot 2012a]
- 4.4 mM for demeton-S (wild type enzyme, in tripart buffer (pH 8.0)); Brevundimonas diminuta [Reeves 2008]
- 4.5 mM for 4-acetylphenyl (S)-2-methylpropyl methylphosphonate (pH 9.0, 30°C, recombinant wild-type enzyme); Brevundimonas diminuta [Bigley 2015]
- 4.6 mM for O,O'-(diisobutyl)methylphosphonate (pH 10.5, 25°C, recombinant His6-tagged enzyme); Homo sapiens [Lyagin 2016]
- 5.44 mM for paraoxon (25°C, pH not specified in the publication, wild-type enzyme); Sulfolobus islandicus [Hiblot 2012a]
- 5.87 mM for S-(2-[di(propan-2-yl)amino]ethyl)O-ethyl methylphosphonothioate (mutant L271A/Y309A, pH 8.5, temperature not specified in the publication); Flavobacterium sp. [Jeong 2014]
- 6.1 mM for demeton-S (at 35°C, pH 7.2); Geobacillus stearothermophilus [Hawwa 2009]
- 6.2 mM for demeton-S (mutant enzyme H254R/H257L, in tripart buffer (pH 8.0)); Brevundimonas diminuta [Reeves 2008]
- 7 mM for diethyl 4-chlorophenyl phosphate (recombinant wild-type enzyme bound to Cd2+, pH 9.0, 30°C); Brevundimonas diminuta [Aubert 2004]
- 7.6 mM for demeton-S (mutant enzyme H254R/H257F, in tripart buffer (pH 8.0)); Brevundimonas diminuta [Reeves 2008]
- 8.09 mM for demeton-S methyl (wild type enzyme, in 50 mM HEPES buffer, pH 7.5, at pH, 25°C); Flavobacterium sp. [Schofield 2010]

kcat:
- 0.0006 s-1 for demeton-S (at 35°C, pH 7.2); Geobacillus stearothermophilus [Hawwa 2009]
- 0.0008 s-1 for 4-chlorophenyl diethyl phosphate (pH 8.0); Homo sapiens [Khersonsky 2005]
- 0.0008 s-1 for paraoxon (pH 8.0); Mus musculus [Aharoni 2004]
- 0.00089 s-1 for malathion (25°C, pH 9.0); Saccharolobus solfataricus [Hiblot 2012b]
- 0.001 s-1 for paraoxon (pH 8.0); Oryctolagus cuniculus [Aharoni 2004]
- 0.00108 s-1 for ethyl-paraoxon (pH 8.0, 70°C); Vulcanisaeta moutnovskia [Hiblot 2015]
- 0.0011 s-1 for 3-fluorophenyl diethyl phosphate (pH 8.0); Homo sapiens [Khersonsky 2005]
- 0.0011 s-1 for methyl parathion (25°C, pH 9.0); Saccharolobus solfataricus [Hiblot 2012b]
- 0.007 s-1 for paraoxon (pH 8.0, recombinant genetic variant G1A7); Homo sapiens [Aharoni 2004]
- 0.007 s-1 for S-(2-[di(propan-2-yl)amino]ethyl)O-ethyl methylphosphonothioate (expression mutant A80V/I106V/F132D/K185R/D208G/H257W/I274N/S308L/R319S, pH 8.5, temperature not specified in the publication); Flavobacterium sp. [Jeong 2014]
- 0.00783 s-1 for methyl paraoxon (at 35°C, pH 9.0); Geobacillus stearothermophilus [Hawwa 2009]
- 0.009 s-1 for paraoxon (pH 8.0, recombinant genetic variant G1B11); Homo sapiens [Aharoni 2004]
- 0.016 s-1 for 4-acetylphenyl (2S)-3,3-dimethylbutan-2-yl (S)-methylphosphonate (wild type enzyme, in 50 mM CHES (pH 9.0), at 30°C); Homo sapiens [Tsai 2010]
- 0.02 s-1 for Benzyl acetate (about, pH 8.0, genetic variant PON1 G2E6); Homo sapiens [Khersonsky 2005]
- 0.036 s-1 for paraoxon (pH 8.0, recombinant genetic variant G2C2); Homo sapiens [Aharoni 2004]
- 0.04 s-1 for paraoxon (pH 8.0, recombinant genetic variant G3A5); Homo sapiens [Aharoni 2004]
- 0.043 s-1 for dibutyl 3,3-difluorobutyl phosphate (pH 9.0, 25°C); Sphingobium sp. TCM1 [Bigley 2019]
- 0.045 s-1 for dibutyl 2,2,3,3-tetrafluorobutyl phosphate (pH 9.0, 25°C); Sphingobium sp. TCM1 [Bigley 2019]
- 0.062 s-1 for 2,6-difluorophenyl diethyl phosphate (pH 8.0); Homo sapiens [Khersonsky 2005]
- 0.076 s-1 for 3-nitrophenyl diethyl phosphate (pH 8.0); Homo sapiens [Khersonsky 2005]
- 0.1 s-1 for dimethyl-paraoxon (pH 8.0, 25°C, recombinant mutant H115W/R192I); Homo sapiens [Aggarwal 2016]
- 0.1 s-1 for O-isobutyl-S-[2-(diethylamino)ethyl]methylphosphonothioic acid (in 50 mM Tris-HCl buffer, 10 mM CaCl2, pH 7.4); Homo sapiens [Otto 2010]
- 0.104 s-1 for diethyl-paraoxon (pH 10.5, 25°C, recombinant PON1 wild-type enzyme); Homo sapiens [Yun 2017]
- 0.11 s-1 for paraoxon (pH 8.0, recombinant genetic variant G3G3); Homo sapiens [Aharoni 2004]
- 0.115 s-1 for ethyl paraoxon (at 35°C, pH 9.0); Geobacillus stearothermophilus [Hawwa 2009]
- 0.12 s-1 for 4-acetylphenyl (2S)-3,3-dimethylbutan-2-yl (S)-methylphosphonate (mutant enzyme S308G, in 50 mM CHES (pH 9.0), at 30°C); Homo sapiens [Tsai 2010]
- 0.12 s-1 for parathion (pH 8.3, 25°C); Sulfolobus acidocaldarius [Bzdrenga 2014]
- 0.13 s-1 for diethyl 4-chlorophenyl phosphate (recombinant wild-type enzyme bound to Cd2+ and Zn2+, pH 9.0, 30°C); Brevundimonas diminuta [Aubert 2004]
- 0.13 s-1 for paraoxon (25°C, pH not specified in the publication, mutant enzyme Y34Q); Sulfolobus islandicus [Hiblot 2012a]
- 0.14 s-1 for 4-acetylphenyl cyclohexyl (S)-methylphosphonate (mutant enzyme S308G, in 50 mM CHES (pH 9.0), at 30°C); Homo sapiens [Tsai 2010]
- 0.14 s-1 for paraoxon (25°C, pH not specified in the publication, mutant enzyme E14K); Sulfolobus islandicus [Hiblot 2012a]
- 0.14 s-1 for paraoxon (pH 8.0, recombinant genetic variant G3H9); Homo sapiens [Aharoni 2004]
- 0.15 s-1 for S-(2-[di(propan-2-yl)amino]ethyl)O-ethyl methylphosphonothioate (mutant L271A/Y309A, pH 8.5, temperature not specified in the publication); Flavobacterium sp. [Jeong 2014]
- 0.15 s-1 for SP-O-ethyl methylphosphonyl-3-cyano-7-hydroxy-4-methylcoumarin (wild-type, in 50 mM Tris buffer, 1 mM CaCl2, pH 8.0, 25°C); synthetic construct [Ashani 2010]
- 0.167 s-1 for RP-O-n-propyl methylphosphonyl-3-cyano-7-hydroxy-4-methylcoumarin (mutant H115W, in 50 mM Tris buffer, 1 mM CaCl2, pH 8.0, 25°C); synthetic construct [Ashani 2010]
- 0.17 s-1 for paraoxon (25°C, pH not specified in the publication, mutant enzyme E14K/Y34Q); Sulfolobus islandicus [Hiblot 2012a]
- 0.178 s-1 for 3-cyanophenyl diethyl phosphate (pH 8.0); Homo sapiens [Khersonsky 2005]
- 0.2 s-1 for dimethyl-paraoxon (pH 8.0, 25°C, recombinant mutant H115W/R192S); Homo sapiens [Aggarwal 2016]
- 0.202 s-1 for diethyl-paraoxon (pH 10.5, 25°C, recombinant PON1-hFc fusion enzyme); Homo sapiens [Yun 2017]
- 0.21 s-1 for 4-acetylphenyl (2R)-3,3-dimethylbutan-2-yl (S)-methylphosphonate (mutant enzyme H254G/H257W/L303T, in 50 mM CHES (pH 9.0), at 30°C); Homo sapiens [Tsai 2010]
- 0.23 s-1 for diethyl 4-chlorophenyl phosphate (recombinant wild-type enzyme bound to Cd2+, pH 9.0, 30°C); Brevundimonas diminuta [Aubert 2004]
- 0.24 s-1 for ethyl acetate (pH 8.0, genetic variant PON1 G2E6); Homo sapiens [Khersonsky 2005]
- 0.24 s-1 for paraoxon (pH 8.0, 70°C, recombinant enzyme); Saccharolobus solfataricus [Merone 2005]
- 0.24 s-1 for paraoxon (pH 8.0, 70°C, wild-type enzyme); Saccharolobus solfataricus [Merone 2010]
- 0.27 s-1 for 2,4-dinitrophenyl diethyl phosphate (pH 8.0); Homo sapiens [Khersonsky 2005]
- 0.28 s-1 for CMP-coumarin (pH 8.3, 25°C); Sulfolobus acidocaldarius [Bzdrenga 2014]
- 0.3 s-1 for methyl paraoxon (25°C, pH 9, mutant enzyme E14K); Sulfolobus islandicus [Hiblot 2012a]
- 0.31 s-1 for methyl paraoxon (pH 8.3, 25°C); Sulfolobus acidocaldarius [Bzdrenga 2014]
- 0.36 s-1 for 4-acetylphenyl cyclohexyl methyl (R)-phosphate (pH 8.5, 30°C); Sphingobium sp. TCM1 [Bigley 2018]
- 0.36 s-1 for dibutyl 2,2,3,3-tetrafluorobutyl phosphate (pH 9.0, 25°C); Sphingobium sp. TCM1 [Bigley 2019]
- 0.36 s-1 for diethyl 4-chlorophenyl phosphate (recombinant wild-type enzyme bound to Zn2+, pH 9.0, 30°C); Brevundimonas diminuta [Aubert 2004]
- 0.38 s-1 for 4-acetylphenyl cyclohexyl methyl (S)-phosphate (pH 8.5, 30°C); Sphingobium sp. TCM1 [Bigley 2018]
- 0.38 s-1 for cyclohexyl methyl phenyl (R)-phosphate (pH 8.5, 30°C); Sphingobium sp. TCM1 [Bigley 2018]
- 0.4 s-1 for 4-cyanophenyl diethyl phosphate (pH 8.0); Homo sapiens [Khersonsky 2005]
- 0.41 s-1 for 4-acetylphenyl (2R)-3,3-dimethylbutan-2-yl (R)-methylphosphonate (mutant enzyme H275Y/L303T, in 50 mM CHES (pH 9.0), at 30°C); Homo sapiens [Tsai 2010]
- 0.42 s-1 for methyl paraoxon (25°C, pH 9, mutant enzyme Y34Q); Sulfolobus islandicus [Hiblot 2012a]
- 0.42 s-1 for O,O,S-tributyl phosphorothioate (pH 9.0, 25°C); Sphingobium sp. TCM1 [Bigley 2019]
- 0.44 s-1 for 4-diethyl phosphate acetophenone (pH 8.0); Homo sapiens [Khersonsky 2005]
- 0.45 s-1 for 4-acetylphenyl (2R)-3,3-dimethylbutan-2-yl (S)-methylphosphonate (wild type enzyme, in 50 mM CHES (pH 9.0), at 30°C); Homo sapiens [Tsai 2010]
- 0.45 s-1 for paraoxon (in 50 mM Tris-HCl buffer, 10 mM CaCl2, pH 7.4); Homo sapiens [Otto 2010]
- 0.47 s-1 for 4-diethyl phosphate benzaldehyde (pH 8.0); Homo sapiens [Khersonsky 2005]
- 0.5 s-1 for SP-O-ethyl methylphosphonyl-3-cyano-7-hydroxy-4-methylcoumarin (mutant H115W, in 50 mM Tris buffer, 1 mM CaCl2, pH 8.0, 25°C); synthetic construct [Ashani 2010]
- 0.54 s-1 for paraoxon (pH 8.0, recombinant genetic variant G1C4); Homo sapiens [Aharoni 2004]
- 0.55 s-1 for RP-O-ethyl methylphosphonyl-3-cyano-7-hydroxy-4-methylcoumarin (mutant H115W, in 50 mM Tris buffer, 1 mM CaCl2, pH 8.0, 25°C); synthetic construct [Ashani 2010]
- 0.6 s-1 for diethyl 4-acetophenyl phosphate (pH and temperature not specified in the publication); Sphingobium sp. TCM1 [Bigley 2019]
- 0.6 s-1 for methyl 4-nitrophenyl phenyl (S)-phosphate (pH 8.5, 30°C); Sphingobium sp. TCM1 [Bigley 2018]
- 0.6 s-1 for pentafluorophenyl diethyl phosphate (pH 8.0); Homo sapiens [Khersonsky 2005]
- 0.62 s-1 for 4-acetylphenyl (2R)-3,3-dimethylbutan-2-yl (S)-methylphosphonate (mutant enzyme S308G, in 50 mM CHES (pH 9.0), at 30°C); Homo sapiens [Tsai 2010]
- 0.68 s-1 for paraoxon (pH 8.0, 70°C, mutant enzyme Y97W); Saccharolobus solfataricus [Merone 2010]
- 0.79 s-1 for paraoxon (70°C, pH not specified in the publication); Sulfolobus islandicus [Hiblot 2012a]
- 0.8 s-1 for 4-carbamoylphenyl diethyl phosphate (pH and temperature not specified in the publication); Sphingobium sp. TCM1 [Bigley 2019]
- 0.81 s-1 for 4-acetylphenyl cyclohexyl (R)-methylphosphonate (mutant enzyme H254G/H257W/L303T, in 50 mM CHES (pH 9.0), at 30°C); Homo sapiens [Tsai 2010]
- 0.83 s-1 for (1E)-but-1-en-1-yl dibutyl phosphate (pH 9.0, 25°C); Sphingobium sp. TCM1 [Bigley 2019]
- 0.86 s-1 for methyl paraoxon (25°C, pH 9, mutant enzyme E14K/Y34Q); Sulfolobus islandicus [Hiblot 2012a]
- 0.87 s-1 for paraoxon (pH 8.0, recombinant genetic variant G2E6); Homo sapiens [Aharoni 2004]
- 0.89 s-1 for paraoxon (pH 8.0, temperature not specified in the publication); Homo sapiens [Bajaj 2013]
- 0.9 s-1 for dimethyl-paraoxon (pH 8.0, 25°C, recombinant wild-type enzyme); Homo sapiens [Aggarwal 2016]
- 0.9 s-1 for paraoxon (wild-type, pH 8.0, 25°C); Homo sapiens [Bajaj 2014]
- 0.98 s-1 for paraoxon (pH 8.0, recombinant genetic variant G2D6); Homo sapiens [Aharoni 2004]
- 1 s-1 for paraoxon (pH 8.0, mutant enzyme H115Q); Homo sapiens [Khersonsky 2006]
- 1.09 s-1 for paraoxon (pH 8.0, recombinant wild-type PON1 genetic variant G2E6); Homo sapiens [Khersonsky 2006]
- 1.1 s-1 for (S)-[2-[di(propan-2-yl)amino]ethyl] O,O-diethyl phosphorothioate (pH 9.0, 30°C, recombinant wild-type enzyme); Brevundimonas diminuta [Bigley 2015]
- 1.1 s-1 for diethyl 4-chlorophenyl thiophosphate (recombinant wild-type enzyme bound to Cd2+, pH 9.0, 30°C); Brevundimonas diminuta [Aubert 2004]
- 1.1 s-1 for paraoxon (pH 8.0, recombinant genetic variant G3C9); Homo sapiens [Aharoni 2004]
- 1.11 s-1 for cyclohexyl methyl 4-nitrophenyl (S)-phosphate (pH 8.5, 30°C); Sphingobium sp. TCM1 [Bigley 2018]
- 1.16 s-1 for paraoxon (pH 8.0, recombinant genetic variant G1A5); Homo sapiens [Aharoni 2004]
- 1.2 s-1 for paraoxon (pH 8.0, recombinant genetic variant G3H8); Homo sapiens [Aharoni 2004]
- 1.25 s-1 for methyl paraoxon (pH 8.0, 70°C); Vulcanisaeta moutnovskia [Kallnik 2014]
- 1.3 s-1 for diethylumbelliferyl phosphate (pH 7.5, 25°C, recombinant mutant enzyme G137D); Lucilia cuprina [Mabbitt 2016]
- 1.3 s-1 for methyl paraoxon (pH 8.0, 70°C, recombinant enzyme); Saccharolobus solfataricus [Merone 2005]
- 1.42 s-1 for paraoxon (25°C, pH not specified in the publication, wild-type enzyme); Sulfolobus islandicus [Hiblot 2012a]
- 1.5 s-1 for 4-acetylphenyl (2R)-3,3-dimethylbutan-2-yl (S)-methylphosphonate (mutant enzyme G60A, in 50 mM CHES (pH 9.0), at 30°C); Homo sapiens [Tsai 2010]
- 1.63 s-1 for paraoxon (pH 8.0, 70°C, mutant enzyme Y97W/W263F); Saccharolobus solfataricus [Merone 2010]
- 1.83 s-1 for SP-O-n-propyl methylphosphonyl-3-cyano-7-hydroxy-4-methylcoumarin (wild-type, in 50 mM Tris buffer, 1 mM CaCl2, pH 8.0, 25°C); synthetic construct [Ashani 2010]
- 10.2 s-1 for 3,5-dinitrophenyl diethyl phosphate (pH 8.0); Homo sapiens [Khersonsky 2005]
- 10.7 s-1 for dimethyl-paraoxon (pH 8.0, 25°C, recombinant mutant H115W/R192K); Homo sapiens [Aggarwal 2016]
- 10.7 s-1 for paraoxon (mutant H115W/R192K, pH 8.0, 25°C); Homo sapiens [Bajaj 2014]
- 10.98 s-1 for paraoxon (pH 7.4, 37°C, type B paraoxonase); Homo sapiens [Smolen 1991]
- 100 s-1 for 4-acetylphenyl (R)-2-methylpropyl methylphosphonate (pH 9.0, 30°C, recombinant mutant I106G/F132V/H254Q/H257F); Brevundimonas diminuta [Bigley 2015]
- 100 s-1 for 4-acetylphenyl 2-methylpropyl (S)-methylphosphonate (mutant enzyme H275Y/L303T, in 50 mM CHES (pH 9.0), at 30°C); Homo sapiens [Tsai 2010]
- 100 s-1 for 4-acetylphenyl propan-2-yl (R)-methylphosphonate (wild type enzyme, in 50 mM CHES (pH 9.0), at 30°C); Homo sapiens [Tsai 2010]
- 101 s-1 for 4-acetylphenyl (R)-2-methylpropyl methylphosphonate (pH 9.0, 30°C, recombinant mutant I106C/F132V/H254Q/H257Y/A270V/L272M/I274N/S308L); Brevundimonas diminuta [Bigley 2015]
- 1018 s-1 for phenyl acetate (pH 8.0, recombinant genetic variant G3H8); Homo sapiens [Aharoni 2004]
- 103 s-1 for diethyl-paraoxon (pH 9.0, 30°C, recombinant mutant A80V/I106C/F132V/K185R/H254Q/H257Y/I274N/S308L); Brevundimonas diminuta [Bigley 2015]
- 10500 s-1 for paraoxon (wild-type enzyme, pH 9.0, 25°C); Brevundimonas diminuta [Grimsley 2005]
- 10520 s-1 for 4-nitrophenyl diethyl phosphate (pH 8.0, genetic variant PON1 G2E6); Homo sapiens [Khersonsky 2005]
- 107 s-1 for diethyl 3-fluoro-4-nitrophenyl phosphate (pH and temperature not specified in the publication); Sphingobium sp. TCM1 [Bigley 2019]
- 108 s-1 for diethyl-paraoxon (pH 9.0, 30°C, recombinant mutant F132V/H254Q/H257F); Brevundimonas diminuta [Bigley 2015]
- 1098 s-1 for parathion (pH 7.2, 25°C); Purpureocillium lilacinum [Liu 2004]
- 11.72 s-1 for RP-O-ethyl methylphosphonyl-3-cyano-7-hydroxy-4-methylcoumarin (wild-type, in 50 mM Tris buffer, 1 mM CaCl2, pH 8.0, 25°C); synthetic construct [Ashani 2010]
- 110 s-1 for 4-acetylphenyl 2-methylpropyl (R)-methylphosphonate (mutant enzyme S308G, in 50 mM CHES (pH 9.0), at 30°C); Homo sapiens [Tsai 2010]
- 110 s-1 for 4-acetylphenyl ethyl (R)-methylphosphonate (mutant enzyme S308G, in 50 mM CHES (pH 9.0), at 30°C); Homo sapiens [Tsai 2010]
- 110 s-1 for 4-acetylphenyl ethyl (S)-methylphosphonate (mutant enzyme G60A, in 50 mM CHES (pH 9.0), at 30°C); Homo sapiens [Tsai 2010]
- 11080 s-1 for 2-fluoro-4-nitrophenyl diethyl phosphate (pH 8.0, genetic variant PON1 G2E6); Homo sapiens [Khersonsky 2005]
- 1152 s-1 for methyl parathion (pH 7.2, 25°C); Purpureocillium lilacinum [Liu 2004]
- 116 s-1 for diethyl-paraoxon (pH 9.0, 30°C, recombinant mutant A80V/F132V/K185R/H254Q/H257Y/I274N/S308L); Brevundimonas diminuta [Bigley 2015]
- 11680 s-1 for 3-fluoro-4-nitrophenyl diethyl phosphate (pH 8.0, genetic variant PON1 G2E6); Homo sapiens [Khersonsky 2005]
- 11700 s-1 for paraoxon (pH 8.0, 37°C, recombinant His6-tagged wild-type OPH); Escherichia coli [Cho 2006]
- 12 s-1 for 4-acetylphenyl 2-methylpropyl (S)-methylphosphonate (mutant enzyme S308G, in 50 mM CHES (pH 9.0), at 30°C); Homo sapiens [Tsai 2010]
- 12.59 s-1 for paraoxon (25°C, pH 9.0); Saccharolobus solfataricus [Hiblot 2012b]
- 12.7 s-1 for paraoxon (pH 8.0, mutant enzyme H134Q); Homo sapiens [Khersonsky 2006]
- 120 s-1 for 4-acetylphenyl propan-2-yl (R)-methylphosphonate (mutant enzyme G60A, in 50 mM CHES (pH 9.0), at 30°C); Homo sapiens [Tsai 2010]
- 120 s-1 for sarin (mutant enzyme G60A, in 50 mM CHES (pH 9.0), at 30°C); Homo sapiens [Tsai 2010]
- 1200 s-1 for paraoxon (mutant enzyme H254R, in 20 mM CHES buffer (pH 9.0) at 25°C); Brevundimonas diminuta [Reeves 2008]
- 122 s-1 for 4-acetylphenyl (R)-2-methylpropyl methylphosphonate (pH 9.0, 30°C, recombinant mutant I106C/F132V/H254Q/H257F); Brevundimonas diminuta [Bigley 2015]
- 1236 s-1 for phenyl acetate (pH 8.0, recombinant wild-type PON1); Homo sapiens [Aharoni 2004]
- 125 s-1 for paraoxon (pH 10.5, 25°C, 3-fluorotyrosine-containing recombinant His6-tagged OPH); Brevundimonas diminuta [Votchitseva 2006b]
- 12620 s-1 for 4-diethyl phosphate benzaldehyde (pH 8.0, genetic variant PON1 G2E6); Homo sapiens [Khersonsky 2005]
- 1280 s-1 for paraoxon (pH 8.5, recombinant genetic variants 1.5E-MBP fusion protein); Brevundimonas diminuta [Roodveldt 2005]
- 1290 s-1 for paraoxon (Zn2+-PTE, at pH 8.5 and 30°C); Brevundimonas diminuta [Carletti 2009]
- 13 s-1 for (S)-[2-[di(propan-2-yl)amino]ethyl] O,O-diethyl phosphorothioate (pH 9.0, 30°C, recombinant mutant I106C/F132V/H254Q/H257F); Brevundimonas diminuta [Bigley 2015]
- 13 s-1 for 4-acetoxy acetophenone (pH 8.0, genetic variant PON1 G2E6); Homo sapiens [Khersonsky 2005]
- 13 s-1 for diethyl 2,4-difluorophenyl phosphate (pH and temperature not specified in the publication); Sphingobium sp. TCM1 [Bigley 2019]
- 13.16 s-1 for demeton-S methyl (wild type enzyme, in 50 mM HEPES buffer, pH 7.5, at pH, 25°C); Flavobacterium sp. [Schofield 2010]
- 13.9 s-1 for 3-fluoro 4-nitrophenyl diethyl phosphate (pH 8.0); Homo sapiens [Khersonsky 2005]
- 130 s-1 for 4-acetylphenyl ethyl (R)-methylphosphonate (mutant enzyme G60A, in 50 mM CHES (pH 9.0), at 30°C); Homo sapiens [Tsai 2010]
- 131 s-1 for diethyl-paraoxon (pH 9.0, 30°C, recombinant mutant I106C/F132V/H254Q/H257Y/A270V/L272M/I274N/S308L/Y309F); Brevundimonas diminuta [Bigley 2015]
- 1336 s-1 for paraoxon (pH 7.2, 25°C); Purpureocillium lilacinum [Liu 2004]
- 14 s-1 for (S)-[2-[di(propan-2-yl)amino]ethyl] O,O-diethyl phosphorothioate (pH 9.0, 30°C, recombinant mutant F132V/H254Q/H257F/S308L); Brevundimonas diminuta [Bigley 2015]
- 14 s-1 for 4-acetylphenyl (S)-2-methylpropyl methylphosphonate (pH 9.0, 30°C, recombinant mutant F132V/H254Q/H257F/S308L); Brevundimonas diminuta [Bigley 2015]
- 14 s-1 for 4-acetylphenyl ethyl (R)-methylphosphonate (mutant enzyme H254G/H257W/L303T, in 50 mM CHES (pH 9.0), at 30°C); Homo sapiens [Tsai 2010]
- 14.05 s-1 for methyl paraoxon (pH 8.5, 70°C, Mn2+-containing enzyme); Sulfolobus acidocaldarius [Porzio 2013]
- 14.31 s-1 for paraoxon (25°C, 0.1% SDS, pH not specified in the publication); Sulfolobus islandicus [Hiblot 2012a]
- 14.62 s-1 for demeton-S methyl (mutant enzyme G60V/A80V/I106V/F132D/K185R/D208G/H257W/I274N/F306V/R319S, in 50 mM HEPES buffer, pH 7.5, at pH, 25°C); Flavobacterium sp. [Schofield 2010]
- 1430 s-1 for chlorpyrifos (pH 8.0, 37°C, genetic variant A1467); Escherichia coli K-12 [Cho 2004]
- 1430 s-1 for paraoxon (pH 8.5, recombinant genetic variants 1.6F-MBP fusion protein); Brevundimonas diminuta [Roodveldt 2005]
- 1477 s-1 for 3,5-dinitrophenyl diethyl phosphate (pH 8.0, genetic variant PON1 G2E6); Homo sapiens [Khersonsky 2005]
- 15 s-1 for 4-acetylphenyl propan-2-yl (S)-methylphosphonate (mutant enzyme S308G, in 50 mM CHES (pH 9.0), at 30°C); Homo sapiens [Tsai 2010]
- 15 s-1 for diethyl-paraoxon (pH 9.0, 30°C, recombinant mutant A80V/F132V/K185R/H254Q/H257Y/I274N); Brevundimonas diminuta [Bigley 2015]
- 15 s-1 for sarin (mutant enzyme H254G/H257W/L303T, in 50 mM CHES (pH 9.0), at 30°C); Homo sapiens [Tsai 2010]
- 150 s-1 for 4-acetylphenyl cyclohexyl (R)-methylphosphonate (mutant enzyme S308G, in 50 mM CHES (pH 9.0), at 30°C); Homo sapiens [Tsai 2010]
- 150 s-1 for 4-acetylphenyl ethyl (R)-methylphosphonate (wild type enzyme, in 50 mM CHES (pH 9.0), at 30°C); Homo sapiens [Tsai 2010]
- 159 s-1 for 4-acetylphenyl (S)-2-methylpropyl methylphosphonate (pH 9.0, 30°C, recombinant mutant A80V/I106G/F132V/K185R/H254Q/H257Y/I274N/S308L); Brevundimonas diminuta [Bigley 2015]
- 16 s-1 for (S)-[2-[di(propan-2-yl)amino]ethyl] O,O-diethyl phosphorothioate (pH 9.0, 30°C, recombinant mutant I106C/F132V/H254Q/H257F/S308L); Brevundimonas diminuta [Bigley 2015]
- 16.2 s-1 for diethyl paraoxon (in 20 mM Tris-HCl buffer, pH 7.4, 1 mM CaCl2, temperature not specified in the publication); Oryctolagus cuniculus [Valiyaveettil 2011b]
- 160 s-1 for 4-acetylphenyl (R)-2-methylpropyl methylphosphonate (pH 9.0, 30°C, recombinant mutant A80V/F132V/K185R/H254Q/H257Y/I274N); Brevundimonas diminuta [Bigley 2015]
- 160 s-1 for malathion (pH 7.2, 25°C); Purpureocillium lilacinum [Liu 2004]
- 1610 s-1 for 3-cyanophenyl diethyl phosphate (pH 8.0, genetic variant PON1 G2E6); Homo sapiens [Khersonsky 2005]
- 1610 s-1 for paraoxon (Co2+-PTE mutant H123N, at pH 8.5 and 30°C); Brevundimonas diminuta [Carletti 2009]
- 166 s-1 for 4-acetylphenyl (S)-2-methylpropyl methylphosphonate (pH 9.0, 30°C, recombinant mutant I106G/F132V/H254Q/H257Y/A270V/L272M/I274N/S308L); Brevundimonas diminuta [Bigley 2015]
- 166 s-1 for 5-(thiobutyryl)butyrolactone (pH 8.0, recombinant wild-type PON1 genetic variant G2E6); Homo sapiens [Khersonsky 2006]
- 167 s-1 for diethyl pentafluoro-phenyl phosphate (pH and temperature not specified in the publication); Sphingobium sp. TCM1 [Bigley 2019]
- 17 s-1 for 4-acetylphenyl (R)-2-methylpropyl methylphosphonate (pH 9.0, 30°C, recombinant mutant A80V/I106G/F132V/K185R/H254Q/H257Y/I274N/S308L); Brevundimonas diminuta [Bigley 2015]
- 174 s-1 for 4-acetylphenyl (R)-2-methylpropyl methylphosphonate (pH 9.0, 30°C, recombinant mutant I106G/F132V/H254Q/H257F/S308L); Brevundimonas diminuta [Bigley 2015]
- 18 s-1 for 4-acetylphenyl propan-2-yl (R)-methylphosphonate (mutant enzyme H275Y/L303T, in 50 mM CHES (pH 9.0), at 30°C); Homo sapiens [Tsai 2010]
- 19 s-1 for (S)-[2-[di(propan-2-yl)amino]ethyl] O,O-diethyl phosphorothioate (pH 9.0, 30°C, recombinant mutant F132V/H254Q/H257F); Brevundimonas diminuta [Bigley 2015]
- 19 s-1 for 4-acetylphenyl cyclohexyl (S)-methylphosphonate (mutant enzyme H254G/H257W/L303T, in 50 mM CHES (pH 9.0), at 30°C); Homo sapiens [Tsai 2010]
- 190 s-1 for 4-acetylphenyl ethyl (S)-methylphosphonate (mutant enzyme H254G/H257W/L303T, in 50 mM CHES (pH 9.0), at 30°C); Homo sapiens [Tsai 2010]

References:
[Smolen 1991] Smolen, A.; Eckerson, H.W.; Gan, K.N.; Hailat, N.; La Du, B.N. Characteristics of the genetically determined allozymic forms of human serum paraoxonase/arylesterase (1991), Drug Metab. Dispos., 19, 107-112.
[Rodrigo 1997] Rodrigo, L.; Gil, F.; Hernandez, A.F.; Marina, A.; Vazquez, J.; Pla, A. Purification and characterization of paraoxon hydrolase from rat liver (1997), Biochem. J., 321, 595-601.
[Rodrigo 1999] Rodrigo, L.; Gil, F.; Hernandez, A.F.; Pla, A. Identification of two rat liver proteins with paraoxonase activity: biochemical evidence for the identity of paraoxonase and arylesterase (1999), Chem. Biol. Interact., 119-120, 263-275.
[Brushia 2001] Brushia, R.J.; Forte, T.M.; Oda, M.N.; La Du, B.N.; Bielicki, J.K. Baculovirus-mediated expression and purification of human serum paraoxonase 1A (2001), J. Lipid Res., 42, 951-958.
[Cho 2004] Cho, C.M.; Mulchandani, A.; Chen, W. Altering the substrate specificity of organophosphorus hydrolase for enhanced hydrolysis of chlorpyrifos (2004), Appl. Environ. Microbiol., 70, 4681-4685.
[Grimsley 2005] Grimsley, J.K.; Calamini, B.; Wild, J.R.; Mesecar, A.D. Structural and mutational studies of organophosphorus hydrolase reveal a cryptic and functional allosteric-binding site (2005), Arch. Biochem. Biophys., 442, 169-179.
[Aubert 2004] Aubert, S.D.; Li, Y.; Raushel, F.M. Mechanism for the hydrolysis of organophosphates by the bacterial phosphotriesterase (2004), Biochemistry, 43, 5707-5715.
[Khersonsky 2005] Khersonsky, O.; Tawfik, D.S. Structure-reactivity studies of serum paraoxonase PON1 suggest that its native activity is lactonase (2005), Biochemistry, 44, 6371-6382.
[Sinan 2006a] Sinan, S.; Kockar, F.; Gencer, N.; Yildirim, H.; Arslan, O. Amphenicol and macrolide derived antibiotics inhibit paraoxonase enzyme activity in human serum and human hepatoma cells (HepG2) in vitro (2006), Biochemistry (Moscow), 71, 46-50.
[Liu 2004] Liu, Y.H.; Liu, Y.; Chen, Z.S.; Lian, J.; Huang, X.; Chung, Y.C. Purification and characterization of a novel organophosphorus pesticide hydrolase from Penicillium lilacinum BP303 (2004), Enzyme Microb. Technol., 34, 297-303.
[Khersonsky 2006] Khersonsky, O.; Tawfik, D.S. The histidine 115-histidine 134 dyad mediates the lactonase activity of mammalian serum paraoxonases (2006), J. Biol. Chem., 281, 7649-7656.
[Aharoni 2004] Aharoni, A.; Gaidukov, L.; Yagur, S.; Toker, L.; Silman, I.; Tawfik, D.S. Directed evolution of mammalian paraoxonases PON1 and PON3 for bacterial expression and catalytic specialization (2004), Proc. Natl. Acad. Sci. USA, 101, 482-487.
[Roodveldt 2005] Roodveldt, C.; Tawfik, D.S. Directed evolution of phosphotriesterase from Pseudomonas diminuta for heterologous expression in Escherichia coli results in stabilization of the metal-free state (2005), Protein Eng. Des. Sel., 18, 51-58.
[Cho 2006] Cho, C.M.H.; Mulchandani, A.; Chen, W. Functional analysis of organophosphorus hydrolase variants with high degradation activity towards organophosphate pesticides (2006), Protein Eng. Des. Sel., 19, 99-105.
[Sinan 2006b] Sinan, S.; Kockar, F.; Arslan, O. Novel purification strategy for human PON1 and inhibition of the activity by cephalosporin and aminoglikozide derived antibiotics (2006), Biochimie, 88, 565-574.
[Merone 2005] Merone, L.; Mandrich, L.; Rossi, M.; Manco, G. A thermostable phosphotriesterase from the archaeon Sulfolobus solfataricus: cloning, overexpression and properties (2005), Extremophiles, 9, 297-305.
[Votchitseva 2006b] Votchitseva, Y.A.; Efremenko, E.N.; Varfolomeyev, S.D. Insertion of an unnatural amino acid into the protein structure: preparation and properties of 3-fluorotyrosine-containing organophosphate hydrolase (2006), Russ. Chem. Bull., 55, 369-374.
[Reeves 2008] Reeves, T.E.; Wales, M.E.; Grimsley, J.K.; Li, P.; Cerasoli, D.M.; Wild, J.R. Balancing the stability and the catalytic specificities of OP hydrolases with enhanced V-agent activities (2008), Protein Eng. Des. Sel., 21, 405-412.
[Hawwa 2009] Hawwa, R.; Aikens, J.; Turner, R.J.; Santarsiero, B.D.; Mesecar, A.D. Structural basis for thermostability revealed through the identification and characterization of a highly thermostable phosphotriesterase-like lactonase from Geobacillus stearothermophilus (2009), Arch. Biochem. Biophys., 488, 109-120.
[Ashani 2010] Ashani, Y.; Gupta, R.D.; Goldsmith, M.; Silman, I.; Sussman, J.L.; Tawfik, D.S.; Leader, H. Stereo-specific synthesis of analogs of nerve agents and their utilization for selection and characterization of paraoxonase (PON1) catalytic scavengers (2010), Chem. Biol. Interact., 187, 362-369.
[Otto 2010] Otto, T.C.; Kasten, S.A.; Kovaleva, E.; Liu, Z.; Buchman, G.; Tolosa, M.; Davis, D.; Smith, J.R.; Balcerzak, R.; Lenz, D.E.; Cerasoli, D.M. Purification and characterization of functional human paraoxonase-1 expressed in Trichoplusia ni larvae (2010), Chem. Biol. Interact., 187, 388-392.
[Carletti 2009] Carletti, E.; Jacquamet, L.; Loiodice, M.; Rochu, D.; Masson, P.; Nachon, F. Update on biochemical properties of recombinant Pseudomonas diminuta phosphotriesterase (2009), J. Enzyme Inhib. Med. Chem., 24, 1045-1055.
[Tsai 2010] Tsai, P.C.; Bigley, A.; Li, Y.; Ghanem, E.; Cadieux, C.L.; Kasten, S.A.; Reeves, T.E.; Cerasoli, D.M.; Raushel, F.M. Stereoselective hydrolysis of organophosphate nerve agents by the bacterial phosphotriesterase (2010), Biochemistry, 49, 7978-7987.
[Schofield 2010] Schofield, D.A.; Dinovo, A.A. Generation of a mutagenized organophosphorus hydrolase for the biodegradation of the organophosphate pesticides malathion and demeton-S (2010), J. Appl. Microbiol., 109, 548-557.
[Valiyaveettil 2011b] Valiyaveettil, M.; Alamneh, Y.; Biggemann, L.; Soojhawon, I.; Farag, H.A.; Agrawal, P.; Doctor, B.P.; Nambiar, M.P. In vitro efficacy of paraoxonase 1 from multiple sources against various organophosphates (2011), Toxicol. In Vitro, 25, 905-913.
[Ng 2010] Ng, F.S.; Wright, D.M.; Seah, S.Y. Characterization of a phosphotriesterase-like lactonase from Sulfolobus solfataricus and its immobilization for disruption of quorum sensing (2010), Appl. Environ. Microbiol., 77, 1181-1186.
[Merone 2010] Merone, L.; Mandrich, L.; Porzio, E.; Rossi, M.; Müller, S.; Reiter, G.; Worek, F.; Manco, G. Improving the promiscuous nerve agent hydrolase activity of a thermostable archaeal lactonase (2010), Bioresour. Technol., 101, 9204-9212.
[Porzio 2013] Porzio, E.; Di, Gennaro, S.; Palma, A.; Manco, G. Mn2+ modulates the kinetic properties of an archaeal member of the PLL family (2013), Chem. Biol. Interact., 203, 251-256.
[Hiblot 2012a] Hiblot, J.; Gotthard, G.; Chabriere, E.; Elias, M. Structural and enzymatic characterization of the lactonase SisLac from Sulfolobus islandicus (2012), PLoS One, 7, e47028.
[Hiblot 2012b] Hiblot, J.; Gotthard, G.; Chabriere, E.; Elias, M. Characterisation of the organophosphate hydrolase catalytic activity of SsoPox (2012), Sci. Rep., 2, 779.
[Jeong 2014] Jeong, Y.S.; Choi, J.M.; Kyeong, H.H.; Choi, J.Y.; Kim, E.J.; Kim, H.S. Rational design of organophosphorus hydrolase with high catalytic efficiency for detoxifying a V-type nerve agent (2014), Biochem. Biophys. Res. Commun., 449, 263-267.
[Bajaj 2014] Bajaj, P.; Aggarwal, G.; Tripathy, R.K.; Pande, A.H. Interplay between amino acid residues at positions 192 and 115 in modulating hydrolytic activities of human paraoxonase 1 (2014), Biochimie, 105, 202-210.
[Bzdrenga 2014] Bzdrenga, J.; Hiblot, J.; Gotthard, G.; Champion, C.; Elias, M.; Chabriere, E. SacPox from the thermoacidophilic crenarchaeon Sulfolobus acidocaldarius is a proficient lactonase (2014), BMC Res. Notes, 7, 333.
[Kallnik 2014] Kallnik, V.; Bunescu, A.; Sayer, C.; Bräsen, C.; Wohlgemuth, R.; Littlechild, J.; Siebers, B. Characterization of a phosphotriesterase-like lactonase from the hyperthermoacidophilic crenarchaeon Vulcanisaeta moutnovskia (2014), J. Biotechnol., 190, 11-17.
[Bajaj 2013] Bajaj, P.; Tripathy, R.K.; Aggarwal, G.; Pande, A.H. Characterization of human paraoxonase 1 variants suggest that His residues at 115 and 134 positions are not always needed for the lactonase/arylesterase activities of the enzyme (2013), Protein Sci., 22, 1799-1807.
[Hiblot 2015] Hiblot, J.; Bzdrenga, J.; Champion, C.; Chabriere, E.; Elias, M. Crystal structure of VmoLac, a tentative quorum quenching lactonase from the extremophilic crenarchaeon Vulcanisaeta moutnovskia (2015), Sci. Rep., 5, 8372.
[Lyagin 2016] Lyagin, I.V.; Andrianova, M.S.; Efremenko, E.N. Extensive hydrolysis of phosphonates as unexpected behaviour of the known His6-organophosphorus hydrolase (2016), Appl. Microbiol. Biotechnol., 100, 5829-5838 .
[Bigley 2015] Bigley, A.N.; Mabanglo, M.F.; Harvey, S.P.; Raushel, F.M. Variants of phosphotriesterase for the enhanced detoxification of the chemical warfare agent VR (2015), Biochemistry, 54, 5502-5512 .
[Mabbitt 2016] Mabbitt, P.D.; Correy, G.J.; Meirelles, T.; Fraser, N.J.; Coote, M.L.; Jackson, C.J. Conformational disorganization within the active site of a recently evolved organophosphate hydrolase limits its catalytic efficiency (2016), Biochemistry, 55, 1408-1417 .
[Bigley 2018] Bigley, A.N.; Narindoshvili, T.; Xiang, D.F.; Raushel, F.M. Multiple reaction products from the hydrolysis of chiral and prochiral organophosphate substrates by the phosphotriesterase from Sphingobium sp. TCM1 (2018), Biochemistry, 57, 1842-1846 .
[Bigley 2019] Bigley, A.N.; Xiang, D.F.; Narindoshvili, T.; Burgert, C.W.; Hengge, A.C.; Raushel, F.M. Transition State Analysis of the Reaction Catalyzed by the Phosphotriesterase from Sphingobium sp. TCM1 (2019), Biochemistry, 58, 1246-1259 .
[Del Giudice 2016] Del Giudice, I.; Coppolecchia, R.; Merone, L.; Porzio, E.; Carusone, T.M.; Mandrich, L.; Worek, F.; Manco, G. An efficient thermostable organophosphate hydrolase and its application in pesticide decontamination (2016), Biotechnol. Bioeng., 113, 724-734 .
[Aggarwal 2016] Aggarwal, G.; Prajapati, R.; Tripathy, R.K.; Bajaj, P.; Iyengar, A.R.; Sangamwar, A.T.; Pande, A.H. Toward understanding the catalytic mechanism of human paraoxonase 1 site-specific mutagenesis at position 192 (2016), PLoS ONE, 11, e0147999 .
[Yun 2017] Yun, H.; Yu, J.; Kim, S.; Lee, N.; Lee, J.; Lee, S.; Kim, N.D.; Yu, C.; Rho, J. Expression and purification of biologically active recombinant human paraoxonase 1 from a Drosophila S2 stable cell line (2017), Protein Expr. Purif., 131, 34-41 .